Pathway: dTTP biosynthesis
Organism: Streptococcus pyogenes serotype M2 (strain MGAS10270)

Class: Pyrimidine metabolism

Member: Thymidylate synthase, gene thyA (MGAS10270_Spy0746), UniProt Q1JHC5, EC 2.1.1.45
  dUMP + (6R)-5,10-methylene-5,6,7,8-tetrahydrofolate = 7,8-dihydrofolate + dTMP [RHEA:12104]
  Location: Cytoplasm
  Evidence for the pathway: by sequence model
